Organism: Arabidopsis thaliana
Source: PlantGSEA

Genes (29):
A7 AMS AT1G23240 AT5G07600 AT5G61610 ATA1 ATA20 ATA27 BCP1 EXL4 GRP14 GRP16 GRP17 GRP18 GRP19 GRP20 LPAT3 LTP12 MMD1 MS1 MS2 MYB80 NAP PAB5 PMEI1
PRF5 STP4 STP6 VHA-E2

Gene set: ALVES-FERREIRA_ANTHERS_DIFF
Genes with known expression in anthers (TableS4 PubmedID:17905860)
Collection: Literature
